Organism: Homo sapiens
Source: Almen2009, classes

Members (10):
1. PTPRB, PTPRF, PTPRG, PTPRH, PTPRN, PTPRN2, PTPRQ, PTPRS, PTPRT, PTPRU

Category: Other_receptors;ReceptorTypePhosphatases